Regulatory role of microRNAs in virus-mediated inflammation
Regulatory role of microRNAs in virus-mediated inflammation. Hossein Bannazadeh Baghi, et al. J Inflamm (Lond). 2024;21(NA). PMC11536602, F2

MiR-146a decreases inflammation-induced acute lung injury via regulating JNK/ERKMAPK signaling pathway and targeting TRAF-6 [134]
